Curated chemical-gene interactions, Comparative Toxicogenomics Database
Organism: Mus musculus

Interactions in context:
- [the compound binds to and results in decreased activity of DRD4 protein] which results in increased activity of DDC protein (PMID 16415089)
- the compound binds to and results in decreased activity of DRD4 protein (PMID 16415089)
- [the compound binds to and results in decreased activity of DRD4 protein] inhibits the reaction [Naloxone results in increased abundance of Cyclic AMP] (PMID 15542745)

Compound: 3-((4-(4-chlorophenyl)piperazin-1-yl)methyl)-1H-pyrrolo(2,3-b)pyridine (MeSH C099630)
